Kinetic measurements of one enzymatic reaction
Homo sapiens: medium-chain-acyl-CoA dehydrogenase (EC 1.3.8.7), ACADM (P11310). Source: Recombinant Human Liver Medium-Chain Acyl-CoA Dehydrogenase: Purification, Charaterization, and Mechanism of Interactions with Functionally Diverse C8-CoA Molecules (PMID 7578106).
  forward direction; tissue liver; inhibited by 2-Octynoyl-CoA; recombinant; pH 7.6, 25 °C; concentration(2-Octynoyl-CoA) 1.5e-06 to 1.53e-05 M, concentration(Ferricenium hexafluorophosphate) 0.0002 M, Km(3-Indolepropionyl-CoA) 5.2e-06 M, concentration(unknown compound) 7e-09 M, Ki(2-Octynoyl-CoA) 3.6e-07 M, concentration(3-Indolepropionyl-CoA) 0.025 to 0.2 M
Sus scrofa: medium-chain-acyl-CoA dehydrogenase (EC 1.3.8.7), ACADM (P41367). Source: Recombinant Human Liver Medium-Chain Acyl-CoA Dehydrogenase: Purification, Charaterization, and Mechanism of Interactions with Functionally Diverse C8-CoA Molecules (PMID 7578106).
  forward direction; tissue kidney; pH 7.6, 25 °C; concentration(Ferricenium hexafluorophosphate) 0.00025 to 0.00035 M, kcat 0.46 ± 0.01 s^-1, Km(3-Indolepropionyl-CoA) 1.03e-05 ± 6e-07 M

Reaction: 3-Indolepropionyl-CoA + Ferricenium hexafluorophosphate <-> 3-Indolacryloyl-CoA + Ferrocene + Hexafluorophosphate (SABIO-RK)